# Operon: Glycine Cleavage System Inactivation (SMP0002218, PW002286)

Organism: Escherichia coli
Category: Protein

## Steps
1. Glycine cleavage system transcriptional activator (gcvA) + Glycine => Glycine cleavage system transcriptional activator (gcvA)

## Proteins
Glycine cleavage system transcriptional activator (gcvA, P0A9F6)

## Metabolites
Glycine

## Description
The gcvTHP operon in E. coli contains three genes that encode proteins involved in the glycine cleavage system. This system consists of four proteins, three of which are encoded in this operon, the other being the lipoamide dehydrogenase Lpd protein encoded by the lpd gene. Activation of the system occurs when large concentration of glycine are found in the cell, forming carbon dioxide, ammonia, a reduced pyridine nucleotide that cam be reused, and 5,10-methylenetetrahydrofolate. The operon can be inactivated when the glycine cleavge system transcriptional activator (GcvA) binds to one of four binding sites upstream of the promoter. If glycine levels in the cell are low, GcvA binds successfully, preventing transcription of the operon. However, if there is a high concentration of glycine in the cell, the cleavage system will need to be activated, and glycine can bind to GcvA, preventing its binding upstream of the promoter, and allowing transcription of the operon. The operon can also be inhibited by the transcriptional repressor PurR. Hypoxanthine can bind to PurR, activating it and allowing it to bind to the promoter region of the operon, blocking RNA polymerase and preventing the transcription of the operon. The first gene in the operon, gcvT, encodes an aminomethyltransferase also known as the glycine cleavage system T-protein. This protein transfers the amino group from the intermediate produced by the H-protein, as well as the formation of 5,10-methylenetetrahydrofolate. The second gene, gcvH, encodes the glycine cleavage system H-protein. This protein transfers the methylamine group of glycine between the P and T-proteins of the cleavage system. The final gene in the operon, gcvP, encodes a decarboxylating glycine dehydrogenase, also known as the glycine cleavage system P-protein. This protein binds to and cleaves the amino group of glycine, transferring it to the complex with the H-protein and releasing carbon dioxide.

## References
PMID 10074087, PMID 7665470, PMID 10463182, PMID 8181752, PMID 10217490, PMID 16768793, PMID 21572102